A pathway curated in 22 organisms.

Members:
- dTDP-glucose 4,6-dehydratase (EC 4.2.1.46), 13 proteins: dTDP-alpha-D-glucose = dTDP-4-dehydro-6-deoxy-alpha-D-glucose + H2O
- dTDP-4-dehydrorhamnose 3,5-epimerase (EC 5.1.3.13), 11 proteins: dTDP-4-dehydro-6-deoxy-alpha-D-glucose = dTDP-4-dehydro-beta-L-rhamnose
- dTDP-4-dehydrorhamnose reductase (EC 1.1.1.133), 11 proteins: dTDP-beta-L-rhamnose + NADP(+) = dTDP-4-dehydro-beta-L-rhamnose + NADPH + H(+)
- Glucose-1-phosphate thymidylyltransferase (EC 2.7.7.24), 9 proteins: dTTP + alpha-D-glucose 1-phosphate + H(+) = dTDP-alpha-D-glucose + diphosphate
- Glucose-1-phosphate thymidylyltransferase 1 (EC 2.7.7.24), 2 proteins: dTTP + alpha-D-glucose 1-phosphate + H(+) = dTDP-alpha-D-glucose + diphosphate
- Probable dTDP-glucose 4,6-dehydratase (EC 4.2.1.46), 1 protein: dTDP-alpha-D-glucose = dTDP-4-dehydro-6-deoxy-alpha-D-glucose + H2O
- dTDP-glucose 4,6-dehydratase 1 (EC 4.2.1.46), 1 protein: dTDP-alpha-D-glucose = dTDP-4-dehydro-6-deoxy-alpha-D-glucose + H2O
- Bifunctional dTDP-4-dehydrorhamnose 3,5-epimerase/dTDP-4-dehydrorhamnose reductase (EC 1.1.1.133, 5.1.3.13), 1 protein: dTDP-4-dehydro-6-deoxy-alpha-D-glucose = dTDP-4-dehydro-beta-L-rhamnose; dTDP-beta-L-rhamnose + NADP(+) = dTDP-4-dehydro-beta-L-rhamnose + NADPH + H(+)

Pathway: dTDP-L-rhamnose biosynthesis (carbohydrate biosynthesis).
